Investigating the Role of Salidroside in Alleviating Acute Pancreatitis by Inhibiting the RIPK1/RIPK3/MLKL Pathway-Mediated Necroptosis in Pancreatic Acinar Cells in Rats
Investigating the Role of Salidroside in Alleviating Acute Pancreatitis by Inhibiting the RIPK1/RIPK3/MLKL Pathway-Mediated Necroptosis in Pancreatic Acinar Cells in Rats. Yujie Lin, et al. J Inflamm Res. 2025;18(NA). PMC12577457, F5

Sal inhibits the RIPK1/RIPK3/MLKL necroptosis pathway, prevents mitochondrial damage, and reduces inflammation in AP

Automatic matches of the figure's words to Homo sapiens gene names (unchecked): RIPK1, MLKL, RIPK3
